dimethylsulfoxide reductase (EC 1.8.5.3): catalytic mechanism

The molybdoenzyme dimethylsulfoxide (DMSO) reductase contributes to the release of dimethylsulfide, a compound that has been implicated in cloud nucleation and global climate regulation. Terminal reductase during anaerobic growth on various sulfoxide and N-oxide compounds. This enzyme contains a mononuclear Mo coordinated by two molybdopterin guanine dinucleotides as its single cofactor.
Reference protein: Dimethyl sulfoxide/trimethylamine N-oxide reductase, dmsA (Q57366) of Cereibacter sphaeroides (Rhodobacter sphaeroides)
Reaction: menaquinone (CHEBI:16374) + dimethyl sulfide (CHEBI:17437) + water (CHEBI:15377) => menaquinol (CHEBI:18151) + dimethyl sulfoxide (CHEBI:28262)

Mechanism proposal 1 (rating 3 of 3): The active site of DMSO reductase contains a mononuclear Mo coordinated by two molybdopterin guanine dinucleotides and the oxygen of Ser147as its single cofactor. The oxidative half cycle of the reaction is initiated by substrate binding to the reduced enzyme, forming the Ered.DMSO complex containing Mo(IV). This is stabilised by Y114. Binding of DMSO is via the oxygen and leads to some degree of lengthening of the S-O bond. In the catalytic step, the substrate oxygen is transferred as an oxo ligand to the Mo with a concomitant two-electron oxidation of the metal forming Mo(VI) and dimethyl sulfate which is then released from the active site. The reductive half cycle of the reaction consists of two one-electron reduction steps coupled to the transfer of two protons to generate H2O from the substrate derived oxo group. This reduces Mo(VI) to Mo(IV) . The water is lost to the solvent and the oxidised enzyme is therefore returned to its initial reduced state.
Step 1. 
References: Crystal Structure of DMSO Reductase: Redox-Linked Changes in Molybdopterin Coordination (PMID:8658134); Interaction of Product Analogues with the Active Site ofRhodobacterSphaeroidesDimethyl Sulfoxide Reductase (PMID:17361996); Spectroscopic and Kinetic Studies of Y114F and W116F Mutants of Me2SO Reductase from Rhodobacter capsulatus (PMID:17921142)

Catalytic residues:
- Tyr156 (Tyr114 in PDB 1eu1 chain A, CATH 3.40.50.740): electrostatic stabiliser
- Trp158 (Trp116 in PDB 1eu1 chain A, CATH 3.40.50.740): steric role
